Reaction class: C1b-C1c:*-O1a:C1a+C1z-C1a+C1z
KEGG reaction class RC01674 (atom-type changes at the reaction centre, the different atoms and the matched atoms)

## Substrate-product pairs
  Tabersonine / 19-Hydroxytabersonine
  Lochnericine / Horhammericine
  13-Deoxycarminomycin / 13-Dihydrocarminomycin
  13-Deoxydaunorubicin / 13-Dihydrodaunorubicin

## Reactions
  Lochnericine <=> Horhammericine (R05867)
  Tabersonine <=> 19-Hydroxytabersonine (R05872)
  13-Deoxydaunorubicin + NADPH + H+ + Oxygen <=> 13-Dihydrodaunorubicin + NADP+ + H2O (R06688)
  13-Deoxycarminomycin + NADPH + H+ + Oxygen <=> 13-Dihydrocarminomycin + NADP+ + H2O (R06691)

## Pathways
  Indole alkaloid biosynthesis (rn00901)
  Biosynthesis of type II polyketide products (rn01057)
  Biosynthesis of secondary metabolites (rn01110)

## Orthologs
  13-deoxydaunorubicin hydroxylase [EC:1.14.13.181] (K15955)
